Kinetic measurements of one enzymatic reaction
Enterococcus casseliflavus: glycerol-3-phosphate oxidase (EC 1.1.3.21), glpO (O86963). Source: The soluble alpha-glycerophosphate oxidase from Enterococcus casseliflavus. Sequence homology with the membrane-associated dehydrogenase and kinetic analysis of the recombinant enzyme (PMID 9726992).
  forward direction; cofactor FAD; rate law Ping Pong; recombinant; pH 7, 5 °C; kcat 37 s^-1, Km(O2) 3.5e-05 M, concentration(unknown compound) 9e-06 M, concentration(O2) 0.00078 M, Km(sn-Glycerol 3-phosphate) 0.024 M, concentration(sn-Glycerol 3-phosphate) 0.005 to 0.05 M
Enterococcus faecalis: glycerol-3-phosphate oxidase (EC 1.1.3.21). Source: The purification and properties of the alpha-glycerophosphate-oxidizing enzyme of Streptococcus faecalis 10C1 (PMID 14406376).
  forward direction; pH 5.8; Km(sn-Glycerol 3-phosphate) 0.004 M, concentration(unknown compound) 0.07 mg/ml, concentration(sn-Glycerol 3-phosphate) 0 to 0.02 M
Mycoplasma pneumoniae: glycerol-3-phosphate oxidase (EC 1.1.3.21). Source: Kinetic mechanism of L-α-glycerophosphate oxidase from Mycoplasma pneumoniae (PMID 25712468).
  forward direction; cofactor FAD; rate law Ping Pong Bi Bi; recombinant; pH 7, 4 °C; concentration(unknown compound) 5.16e-09 M, Km(O2) 5.5e-05 ± 8e-06 M, kcat 4.2 ± 0.1 s^-1, concentration(O2) 0.00013 to 0.00116 M, Km(sn-Glycerol 3-phosphate) 0.0055 ± 0.0004 M, concentration(sn-Glycerol 3-phosphate) 0.004 to 0.032 M
  forward direction; cofactor FAD; rate law Ping Pong Bi Bi; recombinant; pH 7, 25 °C; concentration(sn-Glycerol 3-phosphate) 0.0001 to 0.0512 M, kcat/Km(sn-Glycerol 3-phosphate) 5000 M^-1 s^-1, kcat 60.1 s^-1, Km(sn-Glycerol 3-phosphate) 0.012 ± 0.001 M, concentration(O2) 0.00026 M

Reaction: O2 + sn-Glycerol 3-phosphate <-> Glycerone phosphate + H2O2 (SABIO-RK)